Organism: Enterobacter sp. 638
Source: RegPrecise 3
Regulator type: RNA regulatory element
Size: 4 genes in 1 operons
Method: comparative genomics reconstruction; positions are relative to the first gene's start codon

Regulated operons:
- leuA-leuB-leuC-leuD. Element: TCTGGAGCATGATTC... at -192 (score 130.3). Genes: leuA (Ent638_0622): 2-isopropylmalate synthase (EC 2.3.3.13); leuB (Ent638_0621): 3-isopropylmalate dehydrogenase (EC 1.1.1.85); leuC (Ent638_0620): 3-isopropylmalate dehydratase large subunit (EC 4.2.1.33); leuD (Ent638_0619): 3-isopropylmalate dehydratase small subunit (EC 4.2.1.33).

Regulon: Leu_leader regulon
Biological process: Branched-chain amino acid biosynthesis
Regulator family: RF00512
Regulog: Leu_leader - Enterobacteriales
